Curated chemical-gene interactions, Comparative Toxicogenomics Database
Organism: Homo sapiens

The compound results in increased expression of protein:
- BAX, CDKN1A, H2AX (PMID 29567272)
- DDIT3, TNFRSF10B (PMID 25531448)
- H3-3A (PMID 36253561)
- SIRT1 (PMID 34826546)

The compound results in decreased expression of protein:
- BCL2, BIRC5 (PMID 25531448)
- MKI67, PCNA (PMID 29567272)

The compound results in increased phosphorylation of protein:
- CHEK1, H2AX, TP53 (PMID 25531448)

The compound results in decreased activity of protein:
- PARP1 (PMID 28001384)

The compound results in increased cleavage of protein:
- PARP1 (PMID 29567272)

Interactions in context:
- the compound inhibits the reaction [Methylmercury Compounds results in increased expression of AIFM1 protein] (PMID 35396826)
- the compound promotes the reaction [Hydrogen Peroxide results in increased phosphorylation of AKT1 protein] (PMID 30296409)
- the compound promotes the reaction [Nitroprusside results in increased phosphorylation of AKT1 protein] (PMID 30296409)
- BAP1 gene mutant form results in increased susceptibility to the compound (PMID 22683710)
- INCB054329 promotes the reaction [the compound results in increased expression of BAX protein] (PMID 29567272)
- the compound promotes the reaction [darinaparsin results in decreased expression of BCL2L1 protein] (PMID 36253561)
- BRCA1 affects the susceptibility to the compound (PMID 21633166)
- [BRD4 protein affects the susceptibility to the compound] which affects the expression of BRCA1 protein (PMID 29567272)
- [the compound co-treated with INCB054329] results in decreased expression of BRCA1 protein (PMID 29567272)
- the compound promotes the reaction [INCB054329 results in decreased expression of BRCA1 protein] (PMID 29567272)
- BRCA2 affects the susceptibility to the compound (PMID 21633166)
- BRD4 protein affects the susceptibility to the compound (PMID 29567272)
- [BRD4 protein affects the susceptibility to the compound] which affects the cleavage of PARP1 protein (PMID 29567272)
- [BRD4 protein affects the susceptibility to the compound] which affects the expression of H2AX protein (PMID 29567272)
- benzyloxycarbonyl-valyl-alanyl-aspartic acid analog inhibits the reaction [[Fluorouracil co-treated with the compound] results in increased cleavage of CASP3 protein] (PMID 26544897)
- CASP3 protein affects the reaction [CRABP2 protein affects the reaction [the compound results in increased cleavage of CASP8 protein]] (PMID 38493911)
- CASP8 protein affects the reaction [[the compound co-treated with TNFSF10 protein] results in increased cleavage of CASP3 protein] (PMID 25531448)
- [Fluorouracil co-treated with the compound] results in increased cleavage of CASP3 protein (PMID 26544897)
- [the compound co-treated with darinaparsin] results in increased cleavage of CASP3 protein (PMID 36253561)
- [the compound co-treated with TNFSF10 protein] results in increased cleavage of CASP3 protein (PMID 25531448)
- the compound inhibits the reaction [Methylmercury Compounds results in increased cleavage of CASP3 protein] (PMID 35396826)
- benzyloxycarbonyl-isoleucyl-glutamyl-threonyl-aspartic acid fluoromethyl ketone affects the reaction [CRABP2 protein affects the reaction [the compound results in increased cleavage of CASP8 protein]] (PMID 38493911)
- benzyloxycarbonyl-valyl-alanyl-aspartic acid analog inhibits the reaction [[Fluorouracil co-treated with the compound] results in increased cleavage of CASP8 protein] (PMID 26544897)
- CRABP2 protein affects the reaction [the compound results in increased cleavage of CASP8 protein] (PMID 38493911)
- [CRABP2 protein affects the susceptibility to the compound] which affects the expression of and affects the cleavage of CASP8 protein (PMID 38493911)
- [Fluorouracil co-treated with the compound] results in increased cleavage of CASP8 protein (PMID 26544897)
- [the compound co-treated with TNFSF10 protein] results in increased cleavage of CASP8 protein (PMID 25531448)
- the compound results in decreased expression of and results in increased cleavage of CASP8 protein (PMID 38493911)
- [the compound co-treated with TNFSF10 protein] results in increased cleavage of CASP9 protein (PMID 25531448)
- the compound inhibits the reaction [Methylmercury Compounds results in increased expression of CASP9 protein] (PMID 35396826)
- [the compound co-treated with INCB054329] results in decreased expression of CCNE1 protein (PMID 29567272)
- the compound promotes the reaction [INCB054329 results in decreased expression of CCNE1 protein] (PMID 29567272)
- INCB054329 promotes the reaction [the compound results in increased expression of CDKN1A protein] (PMID 29567272)
- the compound promotes the reaction [INCB054329 results in increased expression of CDKN1A protein] (PMID 29567272)
- CRABP2 protein affects the susceptibility to the compound (PMID 38493911)
- the compound inhibits the reaction [Methylmercury Compounds results in increased expression of CYCS protein] (PMID 35396826)
- DDIT3 protein affects the reaction [[TNFSF10 protein co-treated with the compound] results in increased expression of TNFRSF10B protein] (PMID 25531448)
- FH mutant form results in increased susceptibility to the compound (PMID 30013182)
- benzyloxycarbonyl-valyl-alanyl-aspartic acid analog inhibits the reaction [[Fluorouracil co-treated with the compound] results in increased phosphorylation of H2AX protein] (PMID 26544897)
- [Fluorouracil co-treated with the compound] results in increased phosphorylation of H2AX protein (PMID 26544897)
- INCB054329 promotes the reaction [the compound results in increased expression of H2AX protein] (PMID 29567272)
- (+)-JQ1 compound promotes the reaction [the compound results in increased expression of H2AX protein] (PMID 29567272)
- the compound promotes the reaction [INCB054329 results in increased expression of H2AX protein] (PMID 29567272)
- the compound promotes the reaction [(+)-JQ1 compound results in increased expression of H2AX protein] (PMID 29567272)
- TP53 gene mutant form affects the reaction [benzyloxycarbonyl-valyl-alanyl-aspartic acid analog inhibits the reaction [[Fluorouracil co-treated with the compound] results in increased phosphorylation of H2AX protein]] (PMID 26544897)
- darinaparsin promotes the reaction [the compound results in increased expression of H3-3A protein] (PMID 36253561)
- H3-3A protein results in increased susceptibility to the compound (PMID 36253561)
- the compound promotes the reaction [darinaparsin results in increased expression of H3-3A protein] (PMID 36253561)
- Chloroquine promotes the reaction [the compound promotes the reaction [[ferric ammonium citrate results in increased abundance of Iron] which results in increased lipidation of MAP1LC3B protein]] (PMID 34826546)
- the compound promotes the reaction [Chloroquine promotes the reaction [[ferric ammonium citrate results in increased abundance of Iron] which results in increased lipidation of MAP1LC3B protein]] (PMID 34826546)
- the compound promotes the reaction [Chloroquine results in increased lipidation of MAP1LC3B protein] (PMID 34826546)
- the compound promotes the reaction [[ferric ammonium citrate results in increased abundance of Iron] which results in increased lipidation of MAP1LC3B protein] (PMID 34826546)
- INCB054329 promotes the reaction [the compound results in decreased expression of MKI67 protein] (PMID 29567272)
- the compound promotes the reaction [INCB054329 results in decreased expression of MKI67 protein] (PMID 29567272)
- the compound inhibits the reaction [MLH1 protein results in decreased susceptibility to Floxuridine] (PMID 22194930)
- the compound inhibits the reaction [MSH2 protein results in decreased susceptibility to Floxuridine] (PMID 22194930)
- MSH3 protein results in decreased susceptibility to the compound (PMID 21285347)
- [MUS81 protein affects the susceptibility to Arsenic Trioxide] which affects the susceptibility to the compound (PMID 37530740)
- INCB054329 promotes the reaction [the compound results in increased cleavage of PARP1 protein] (PMID 29567272)
- (+)-JQ1 compound promotes the reaction [the compound results in increased cleavage of PARP1 protein] (PMID 29567272)
- the compound inhibits the reaction [Methylmercury Compounds results in increased cleavage of PARP1 protein] (PMID 35396826)
- the compound promotes the reaction [darinaparsin results in increased cleavage of PARP1 protein] (PMID 36253561)
- the compound promotes the reaction [INCB054329 results in increased cleavage of PARP1 protein] (PMID 29567272)
- the compound binds to and results in decreased activity of PARP2 protein (PMID 28001384)
- INCB054329 promotes the reaction [the compound results in decreased expression of PCNA protein] (PMID 29567272)
- [the compound co-treated with INCB054329] results in decreased expression of RAD51 protein (PMID 29567272)
- SDHB mutant form results in increased susceptibility to the compound (PMID 30013182)
- the compound promotes the reaction [[ferric ammonium citrate results in increased abundance of Iron] which results in increased expression of SIRT1 protein] (PMID 34826546)
- [TNFSF10 protein co-treated with the compound] results in increased expression of TNFRSF10B protein (PMID 25531448)
- [Fluorouracil co-treated with the compound] results in increased expression of TP53 protein (PMID 26544897)
- the compound affects the reaction [[XRCC1 protein affects the susceptibility to Camptothecin] which affects the abundance of NAD] (PMID 35778544)

Effects on cell and tissue processes:
- [H3-3A protein co-treated with darinaparsin co-treated with the compound] results in increased apoptotic process, in Lung, Cell Line, Tumor (PMID 36253561)
- [H3-3A protein co-treated with the compound] results in increased apoptotic process, in Lung, Cell Line, Tumor (PMID 36253561)
- the compound affects apoptotic process, in Astrocytes, Cell Line, Tumor (PMID 25531448)
- the compound promotes the reaction [darinaparsin results in increased apoptotic process], in Lung, Cell Line, Tumor (PMID 36253561)
- the compound results in increased apoptotic process, in T-Lymphocytes, Cell Line, Transformed (PMID 26497583)
- the compound results in increased apoptotic process, in Lung, Cell Line, Tumor (PMID 36253561)
- TNFRSF10B protein affects the reaction [[TNFSF10 protein co-treated with the compound] results in increased apoptotic process], in Astrocytes, Cell Line, Tumor (PMID 25531448)
- [TNFSF10 protein co-treated with the compound] results in increased apoptotic process, in Astrocytes, Cell Line, Tumor (PMID 25531448)
- the compound affects the reaction [XRCC1 protein affects the reaction [Camptothecin results in increased cell death]], in HeLa Cells (PMID 35778544)
- [the compound co-treated with Camptothecin] results in increased cell death, in HeLa Cells (PMID 35778544)
- CASP8 protein affects the reaction [[CRABP2 protein affects the susceptibility to the compound] which affects cell population proliferation], in Ovary, Cell Line, Tumor (PMID 38493911)
- CRABP2 protein affects the reaction [the compound results in decreased cell population proliferation], in Ovary, Cell Line, Tumor (PMID 38493911)
- [CRABP2 protein affects the susceptibility to the compound] which affects cell population proliferation, in Ovary, Cell Line, Tumor (PMID 38493911)
- INCB054329 inhibits the reaction [[the compound results in decreased cell population proliferation] which results in decreased expression of MKI67 protein], in Ovary, Cell Line, Tumor (PMID 29567272)
- INCB054329 promotes the reaction [the compound results in decreased cell population proliferation], in Ovary, Cell Line, Tumor (PMID 29567272)
- the compound inhibits the reaction [[INCB054329 results in decreased cell population proliferation] which results in decreased expression of MKI67 protein], in Ovary, Cell Line, Tumor (PMID 29567272)
- the compound promotes the reaction [darinaparsin results in decreased cell population proliferation], in Lung, Cell Line, Tumor (PMID 36253561)
- the compound promotes the reaction [INCB054329 results in decreased cell population proliferation], in Ovary, Cell Line, Tumor (PMID 29567272)
- the compound results in decreased cell population proliferation, in Ovary, Cell Line, Tumor (PMID 29567272, 38493911)
- the compound results in decreased cell population proliferation, in Lung, Cell Line, Tumor (PMID 36253561)
- [the compound results in decreased cell population proliferation] which results in decreased expression of MKI67 protein, in Ovary, Cell Line, Tumor (PMID 29567272)
- Arsenic Trioxide affects the reaction [the compound results in decreased cellular metabolic process], in Blood Cells, Cell Line, Tumor (PMID 37530740)
- CPI203 promotes the reaction [the compound results in decreased cellular metabolic process], in Ovary, Cell Line, Tumor (PMID 32927276)
- INCB054329 promotes the reaction [the compound results in decreased cellular metabolic process], in Ovary, Cell Line, Tumor (PMID 29567272)
- INCB057643 promotes the reaction [the compound results in decreased cellular metabolic process], in Ovary, Cell Line, Tumor (PMID 29567272)
- (+)-JQ1 compound promotes the reaction [the compound results in decreased cellular metabolic process], in Ovary, Cell Line, Tumor (PMID 29567272)
- the compound affects cellular metabolic process, in Breast, Cell Line, Tumor (PMID 25531448)
- the compound inhibits the reaction [Hydrogen Peroxide results in decreased cellular metabolic process], in Cervix Uteri, Cell Line, Tumor (PMID 30296409)
- the compound inhibits the reaction [Nitroprusside results in decreased cellular metabolic process], in Cervix Uteri, Cell Line, Tumor (PMID 30296409)
- the compound promotes the reaction [CPI203 results in decreased cellular metabolic process], in Ovary, Cell Line, Tumor (PMID 32927276)
- the compound promotes the reaction [talazoparib results in decreased cellular metabolic process], in Lung, Cell Line, Tumor (PMID 36253561)
- the compound results in decreased cellular metabolic process, in Astrocytes, Cell Line, Tumor (PMID 25531448)
- the compound results in decreased cellular metabolic process, in Ovary, Cell Line, Tumor (PMID 29567272, 32927276)
- the compound results in decreased cellular metabolic process, in Lung, Cell Line, Tumor (PMID 36253561)
- the compound results in decreased cellular metabolic process, in Blood Cells, Cell Line, Tumor (PMID 37530740)
- talazoparib promotes the reaction [the compound results in decreased cellular metabolic process], in Lung, Cell Line, Tumor (PMID 36253561)
- [TNFSF10 protein co-treated with the compound] results in decreased cellular metabolic process, in Breast, Cell Line, Tumor (PMID 25531448)
- TNFSF10 protein promotes the reaction [the compound results in decreased cellular metabolic process], in Astrocytes, Cell Line, Tumor (PMID 25531448)
- CASP8 protein affects the reaction [[[TNFSF10 protein co-treated with the compound] results in increased negative regulation of mitotic cell cycle] which results in increased G0 to G1 transition], in Astrocytes, Cell Line, Tumor (PMID 25531448)
- [[the compound co-treated with INCB054329] affects mitotic cell cycle process] which results in increased G0 to G1 transition, in Ovary, Cell Line, Tumor (PMID 29567272)
- [[TNFSF10 protein co-treated with the compound] results in increased negative regulation of mitotic cell cycle] which results in increased G0 to G1 transition, in Astrocytes, Cell Line, Tumor (PMID 25531448)
- INCB054329 affects the reaction [[the compound affects mitotic cell cycle process] which results in increased G2/M transition of mitotic cell cycle], in Ovary, Cell Line, Tumor (PMID 29567272)
- [the compound affects mitotic cell cycle process] which results in increased G2/M transition of mitotic cell cycle, in Ovary, Cell Line, Tumor (PMID 29567272)
- the compound promotes the reaction [[darinaparsin affects mitotic cell cycle process] which results in increased G2/M transition of mitotic cell cycle], in Lung, Cell Line, Tumor (PMID 36253561)
- [the compound results in increased negative regulation of mitotic cell cycle] which results in increased G2/M transition of mitotic cell cycle, in Astrocytes, Cell Line, Tumor (PMID 25531448)
- INCB054329 promotes the reaction [[the compound affects mitotic cell cycle process] which results in decreased mitotic S phase], in Ovary, Cell Line, Tumor (PMID 29567272)
- the compound affects mitotic cell cycle process, in Ovary, Cell Line, Tumor (PMID 29567272)
- [the compound affects mitotic cell cycle process] which results in decreased mitotic S phase, in Ovary, Cell Line, Tumor (PMID 29567272)
- [the compound co-treated with INCB054329] affects mitotic cell cycle process, in Ovary, Cell Line, Tumor (PMID 29567272)
- the compound promotes the reaction [[INCB054329 affects mitotic cell cycle process] which results in decreased mitotic S phase], in Ovary, Cell Line, Tumor (PMID 29567272)
- [the compound results in increased response to X-ray] which results in increased negative regulation of DNA repair, in Neuroglia, Cell Line, Tumor (PMID 27515310)
- [the compound results in increased response to X-ray] which results in increased negative regulation of DNA repair, in Neural Stem Cells, Cell Line, Tumor (PMID 27515310)
- [Dimethyl Fumarate results in increased negative regulation of double-strand break repair via homologous recombination] which results in increased susceptibility to the compound, in Kidney, Cell Line, Tumor (PMID 30013182)
- [dimethyl succinate results in increased negative regulation of double-strand break repair via homologous recombination] which results in increased susceptibility to the compound, in Kidney, Cell Line, Tumor (PMID 30013182)
- [the compound results in increased response to X-ray] which results in increased negative regulation of G2/M transition of mitotic cell cycle, in Neuroglia, Cell Line, Tumor (PMID 27515310)
- [the compound results in increased response to X-ray] which results in increased negative regulation of G2/M transition of mitotic cell cycle, in Neural Stem Cells, Cell Line, Tumor (PMID 27515310)
- CASP8 protein affects the reaction [[TNFSF10 protein co-treated with the compound] results in increased negative regulation of mitotic cell cycle], in Astrocytes, Cell Line, Tumor (PMID 25531448)
- the compound results in increased negative regulation of mitotic cell cycle, in Astrocytes, Cell Line, Tumor (PMID 25531448)
- [TNFSF10 protein co-treated with the compound] results in increased negative regulation of mitotic cell cycle, in Astrocytes, Cell Line, Tumor (PMID 25531448)
- [[the compound results in increased response to antineoplastic agent] which results in increased susceptibility to 3-Iodobenzylguanidine] which results in increased positive regulation of cell death, in Neuroglia, Cell Line, Tumor (PMID 27515310)
- [the compound results in increased response to X-ray] which results in increased positive regulation of cell death, in Neuroglia, Cell Line, Tumor (PMID 27515310)
- [the compound results in increased response to X-ray] which results in increased positive regulation of cell death, in Neural Stem Cells, Cell Line, Tumor (PMID 27515310)
- the compound inhibits the reaction [Hydrogen Peroxide results in increased positive regulation of NAD+ ADP-ribosyltransferase activity], in Neural Stem Cells, Cell Line, Tumor (PMID 27515310)
- the compound inhibits the reaction [Hydrogen Peroxide results in increased positive regulation of NAD+ ADP-ribosyltransferase activity], in Neuroglia, Cell Line, Tumor (PMID 27515310)
- Chloroquine promotes the reaction [the compound promotes the reaction [[[ferric ammonium citrate results in increased abundance of Iron] which results in increased protein lipidation] which results in increased lipidation of MAP1LC3B protein]], in Endometrium, Stromal Cells, Cells, Cultured (PMID 34826546)
- the compound promotes the reaction [Chloroquine promotes the reaction [[[ferric ammonium citrate results in increased abundance of Iron] which results in increased protein lipidation] which results in increased lipidation of MAP1LC3B protein]], in Endometrium, Stromal Cells, Cells, Cultured (PMID 34826546)
- the compound promotes the reaction [[[ferric ammonium citrate results in increased abundance of Iron] which results in increased protein lipidation] which results in increased lipidation of MAP1LC3B protein], in Endometrium, Stromal Cells, Cells, Cultured (PMID 34826546)
- the compound inhibits the reaction [Hydrogen Peroxide results in increased protein poly-ADP-ribosylation], in Neurons, Cell Line, Tumor (PMID 34519134)
- benzyloxycarbonyl-isoleucyl-glutamyl-threonyl-aspartic acid fluoromethyl ketone affects the reaction [[[CRABP2 protein affects the susceptibility to the compound] which affects reactive oxygen species metabolic process] which affects the abundance of Reactive Oxygen Species], in Ovary, Cell Line, Tumor (PMID 38493911)
- CASP8 protein affects the reaction [[[CRABP2 protein affects the susceptibility to the compound] which affects reactive oxygen species metabolic process] which affects the abundance of Reactive Oxygen Species], in Ovary, Cell Line, Tumor (PMID 38493911)
- [CRABP2 protein affects the susceptibility to the compound] which affects reactive oxygen species metabolic process, in Ovary, Cell Line, Tumor (PMID 38493911)
- [[CRABP2 protein affects the susceptibility to the compound] which affects reactive oxygen species metabolic process] which affects the abundance of Reactive Oxygen Species, in Ovary, Cell Line, Tumor (PMID 38493911)
- the compound results in increased response to antineoplastic agent, in Neuroglia, Cell Line, Tumor (PMID 27515310)
- [the compound results in increased response to antineoplastic agent] which results in increased susceptibility to 3-Iodobenzylguanidine, in Neuroglia, Cell Line, Tumor (PMID 27515310)
- the compound results in increased response to X-ray, in Neural Stem Cells, Cell Line, Tumor (PMID 27515310)
- the compound results in increased response to X-ray, in Neuroglia, Cell Line, Tumor (PMID 27515310)
- [the compound results in increased response to X-ray] which results in increased expression of H2AX protein modified form, in Neuroglia, Cell Line, Tumor (PMID 27515310)
- [the compound results in increased response to X-ray] which results in increased expression of H2AX protein modified form, in Neural Stem Cells, Cell Line, Tumor (PMID 27515310)

Compound: olaparib (MeSH C531550)
